C20913
KEGG compound C20913
Also called: Tabtoxin biosynthesis intermediate 3

Properties:
- Formula: C8H14N2O6
- Exact mass: 234.0852
- Mol weight: 234.21

Reactions:
- C20912 <=> C20913 (R10886)
- C20913 <=> C20914 + CO2 (R10887, EC 4.1.1.-)

Pathways:
- Monobactam biosynthesis (map00261)
- Biosynthesis of secondary metabolites (map01110)

Cross-references:
- PubChem: 254741376
- ChEBI: 190244
